Ortholog: origin recognition complex subunit 2
KEGG ortholog K02604
Symbol: ORC2

Pathways
- Cell cycle (map04110)
- Cell cycle - yeast (map04111)
- Meiosis - yeast (map04113)

Functional classification
- KEGG Orthology (KO) > Brite Hierarchies > Protein families: genetic information processing > DNA replication proteins
- KEGG Orthology (KO) > Brite Hierarchies > Protein families: genetic information processing > Chromosome and associated proteins
- DNA replication proteins > Eukaryotic type > DNA Replication Initiation Factors > pre-RC (pre-replication complex)
- Chromosome and associated proteins > Eukaryotic type > Centrosome formation proteins > Centrosome duplication proteins > Other centrosome duplication proteins

Genes in model organisms
- Homo sapiens (human): ORC2
- Mus musculus (house mouse): Orc2
- Drosophila melanogaster (fruit fly): Orc2
- Caenorhabditis elegans (nematode): orc-2
- Saccharomyces cerevisiae (budding yeast): ORC2
- Arabidopsis thaliana (thale cress): ORC2
- Rattus norvegicus (rat): Orc2
- Danio rerio (zebrafish): orc2
- Schizosaccharomyces pombe (fission yeast): orc2
- Oryza sativa japonica (Japanese rice): ORC2

References
- Prasanth SG et al. Human Orc2 localizes to centrosomes, centromeres and heterochromatin during chromosome inheritance. EMBO J 23:2651-63 (2004) doi:10.1038/sj.emboj.7600255
- Asano T et al. Interaction between ORC and Cdt1p of Saccharomyces cerevisiae. FEMS Yeast Res 7:1256-62 (2007) doi:10.1111/j.1567-1364.2007.00299.x
- Shen Z and Prasanth SG. Orc2 protects ORCA from ubiquitin-mediated degradation. Cell Cycle 11:3578-89 (2012) doi:10.4161/cc.21870
